# Mce2R regulon

Organism: Nocardia farcinica IFM 10152
Source: RegPrecise 3
Regulator type: Transcription factor
Size: 3 genes in 2 operons
Method: comparative genomics reconstruction; positions are relative to the first gene's start codon

Regulated operons:
Operon mce2R
  Site: CAAACTGGTCCAACCAGTTGA at -54 (score 4.8)
  mce2R (nfa16280): Transcriptional regulator, GntR family
Operon mce2R-fah
  Sites: GCAATTGGTCTTACCACGATT at -68 (score 4.7); ACGATTGGTCTTACCACTTGA at -53 (score 5.7)
  mce2R (nfa1630): Transcriptional regulator, GntR family
  fah (nfa1620): Fatty acid hydroxylase FAH1P

Biological process: Fatty acid metabolism
Regulator family: GntR/Others
Regulator locus tag: nfa1630, nfa16280
Regulog: Mce2R - Nocardiaceae
